Curated chemical-gene interactions, Comparative Toxicogenomics Database
Organism: Mus musculus

Interactions in context:
- the compound results in increased expression of and results in increased secretion of GIP protein (PMID 28666375)

Effects on cell and tissue processes:
- the compound results in decreased adult feeding behavior (PMID 28666375)
- the compound results in increased negative regulation of appetite (PMID 28666375)

Compound: neosolaniol (MeSH C016009)
